Regulon: CadR-PbrR regulon
Species: Hahella chejuensis KCTC 2396
Database: RegPrecise 3
Biological process: Lead resistance; Cadmium resistance
Effector: Lead ion, (Pb2+); Cadmium, ion (Cd2+)
Regulator family: MerR
Regulator locus tag: HCH_03681
Regulog: CadR-PbrR - Oceanospirillales/Alteromonadales
Regulator type: Transcription factor
Regulation mode: activator
Size: 1 genes in 1 operons
Method: comparative genomics reconstruction; positions are relative to the first gene's start codon

Regulated operons:
Operon czcD
  Site: ACCCTGTAGCGACTCCAGACT at -58 (score 5.5)
  czcD (HCH_03680): Co/Zn/Cd efflux protein
